Ropn1l (MGI:MGI:2182357)
Organism: Mus musculus
Type: Gene Ontology causal activity model

Annotated activities:
- Ropn1l acts causally upstream of or within regulation of protein phosphorylation (occurs in cultured cell) [mutant phenotype: PMID 23303679]
- Ropn1l acts causally upstream of or within flagellated sperm motility [mutant phenotype: PMID 23303679]
- Ropn1l acts causally upstream of or within sperm capacitation [mutant phenotype: PMID 23303679]
- Ropn1l acts causally upstream of or within cilium movement (occurs in tracheal epithelial cell; occurs in trachea epithelium) [mutant phenotype: PMID 22021175]
Other statements:
- Ropn1l (located in motile cilium (part of trachea epithelium; part of tracheal epithelial cell)) [direct assay: PMID 22021175]